Computational tools facilitate the study and engineering of protein secretion
Engineering mammalian protein secretion: towards the convergence of high throughput biology and computational methods. Jacopo Gabrielli, et al. Cell Syst. 2025 Dec 17;16(12). PMC12721588, F1

A) Machine learning modelling can aid in the prediction and generation of signal peptides. Signal peptide sequences are extracted from secreted protein sequences annotated on public databases like Uniprot. The sequences are then tokenised for the training of either predictive or generative deep learning models. Adapted from Wu et al. 202045 and Teufel et al. 202221. B) Protein engineering methods can guide efforts to improve secretability in mammalian cells by identifying cryptic transmembrane domains. The likelihood of the presence of transmembrane domains is calculated on sliding windows. in silico mutagenesis is then applied to mutate and remove the identified domains. Adapted from Wang et al. 202322. C) Systems biology approaches can be used to identify and model the host cell machinery in the secretion pathway. This can support identification and mitigation of interactions between the secreted protein and the cellular microenvironment that can impact secretion. Data from the literature are integrated with new information derived from omics approaches to update the parameters of a genome scale model enabling secretion cost calculations. Adapted from Gutierrez et al. 202018 and Masson et al. 202447
